Interphase/S phase omission between the two meiotic divisions
Absence of Wee1 ensures the meiotic cell cycle in Xenopus oocytes. Nobushige Nakajo, et al. Genes Dev. 2000 Feb 1;14(3):328-338. PMC316360, F6

Model for interphase/S phase omission between the two meiotic divisions. (A) Model for meiosis in Xenopus oocytes. Both the Mos/MAPK pathway and the absence of Wee1 are involved in the omission of interphase/S phase between meiosis I (MI) and meiosis II (MII). The Mos/MAPK pathway may function to rapidly reactivate Cdc2 after MI, thereby suppressing interphase/S phase, whereas the absence of Wee1 in MI directly omits interphase/S phase. Either pathway would act to suppress inhibitory Tyr-15 phosphorylation of Cdc2 during the MI/MII transition, thereby ensuring direct entry into MII. See text for details. (B) Model for meiosis in general. Absence of Wee1 is assumed to be the primary mechanism of interphase/S-phase omission between MI and MII. The S-phase omission may in turn activate the DNA replication checkpoint pathway, which, however, would be cancelled immediately also by the absence of Wee1. Large animal oocytes such as Xenopus oocytes may not activate such a replication checkpoint pathway due to constraints specific to them. In the other cases, however, the pathway may be actually activated, and its cancellation by the absence of Wee1 may be important for entry into MII. Particularly in cases where the differentiated meiotic cells no longer have the ability to replicate DNA, cancellation of the replication checkpoint by the absence of Wee1 may be essential for normal entry into MII. (See text for details.)

Candidate Homo sapiens genes, from OCR of the figure and alias matching: MYT1, MOS, WEE1
